Fluorobenzoate degradation (PW000766, ec00364)

Organism: Escherichia coli K-12 MG1655
Source: ECMDB

Proteins:
Putative carboxymethylenebutenolidase (ysgA, b3830, P56262)

Metabolites:
2-Maleylacetate; Cis-4-Carboxymethylenebut-2-en-4-olide; Pyrocatechol; Water